One subsystem of OptFlux repository model iAK692, a genome-scale metabolic model of an organism that the file does not name: 14 reactions and 21 genes.

reaction | equation | compartment | EC | gene rule | PMID
SP0049 | NAD+ + CoA + acetaldehyde <-> NADH + acetyl-CoA + H+ | cytosol | 1.2.1.10 | SPLC1_S230880 | -
SP0052 | formate + acetyl-CoA <-> pyruvate + CoA | cytosol | 2.3.1.54 | SPLC1_S201260 | - Closed in the default model.
SP0015 | H2O + pyruvate + ATP -> phosphate + phosphoenolpyruvate + AMP + 2 H+ | cytosol | 2.7.9.2 | SPLC1_S380230 or SPLC1_S520530 or SPLC1_S100810 | - Closed in the default model.
SP0053 | NAD+ + L-lactate <-> NADH + pyruvate + H+ | cytosol | 1.1.1.28 | SPLC1_S051380 | -
SP0055 | CoA + NAD+ + pyruvate -> acetyl-CoA + CO2 + NADH | cytosol | 2.7.11.2 | SPLC1_S271360 and SPLC1_S520390 and SPLC1_S370780 | -
SP0057 | phosphate + acetyl-CoA <-> acetylphosphate + CoA | cytosol | 2.3.1.8 | SPLC1_S100750 | - Closed in the default model.
SP0056 | ATP + acetate <-> ADP + acetylphosphate + H+ | cytosol | 2.7.2.1 | SPLC1_S271370 | -
SP0059 | pyruvate + CoA + 2 oxidized ferredoxin -> acetyl-CoA + CO2 + 2 reduced ferredoxin + 2 H+ | cytosol | 1.2.7.1 | SPLC1_S300830 | -
SP0050 | H+ + oxaloacetate -> CO2 + pyruvate | cytosol | 4.1.1.3 | SPLC1_S550960 | - Closed in the default model.
SP0051 | S-adenosyl-L-methionine + dihydroflavodoxin + formate-C-acetyltransferase-glycine <-> 5'-deoxyadenosine + L-methionine + flavodoxin semiquinone + formate-C-acetyltransferase-glycin-2-yl-radical | cytosol | 1.97.1.4 | SPLC1_S201250 | - Closed in the default model.
SP0054 | CoA + acetate + ATP -> acetyl-CoA + diphosphate + AMP | cytosol | 6.2.1.1 | SPLC1_S270130 or SPLC1_S041660 | -
SP0058 | acetaldehyde + NADH + H+ <-> ethanol + NAD+ | cytosol | 1.1.1.1 | SPLC1_S230870 or SPLC1_S541200 or SPLC1_S230880 | -
SP0279 | reduced-glutathione + methylglyoxal <-> S-lactoyl-glutathione | cytosol | 4.4.1.5 | SPLC1_S560210 | -
SP0280 | S-lactoyl-glutathione + H2O -> reduced-glutathione + D-lactate + H+ | cytosol | 3.1.2.6 | SPLC1_S360100 or SPLC1_S550160 | -

Subsystem: Pyruvate Metabolism